Organism: Shigella boydii serotype 18 (strain CDC 3083-94 / BS512)

Sub-pathway: D-alanine from L-alanine
Step 1 of 1: Alanine racemase, gene alr (SbBS512_E4542), UniProt B2TX62, EC 5.1.1.1
  L-alanine = D-alanine [RHEA:20249]
  Cofactors: pyridoxal 5'-phosphate
  Function: Catalyzes the interconversion of L-alanine and D-alanine. May also act on other amino acids.
  Evidence for the pathway: by sequence model

Pathway: D-alanine biosynthesis (amino-acid biosynthesis) in Shigella boydii serotype 18 (strain CDC 3083-94 / BS512).
